Organism: Homo sapiens

Regulation collected from pathway and interaction resources:
Signalling regulators without a cited paper, each activates [this gene product]: PTK2B [Wang]
Transcription factors without a cited paper, each regulates transcription of [this gene product]: E2F1 [PAZAR, RegNetwork, TRED, DoRothEA confidence A]

Intercellular roles and location: intracellular

Target: LYPLAL1
Identifier: Q5VWZ2
Protein name: Lysophospholipase-like protein 1